MNXR123563: cis,cis-delta5,17-3-oxo-C36:2-[acyl-carrier protein] reductase

Reaction: O-[S-(3R-hydroxy-5Z,17Z-hexatriacontadienoylpantetheine)-4'-phosphoryl]-L-serine residue (MNXM11046) + NADP(+) (MNXM5) = O-[S-3-oxo-(5Z,17Z-hexatriacontadienoylpantetheine)-4'-phosphoryl]-L-serine residue (MNXM11047) + H(+) (MNXM1) + NADPH (MNXM738702)
Mass and charge balanced.
Compounds:
- O-[S-(3R-hydroxy-5Z,17Z-hexatriacontadienoylpantetheine)-4'-phosphoryl]-L-serine residue (MNXM11046; chebi:87879), C50H91N3O10PS*2, charge -1, SMILES [*]N[C@@H](COP(=O)([O-])OCC(C)(C)[C@@H](O)C(=O)NCCC(=O)NCCSC(=O)C[C@H](O)C/C=C\CCCCCCCCCC/C=C\CCCCCCCCCCCCCCCCCC)C([*])=O
- NADP(+) (MNXM5; chebi:58349), C21H25N7O17P3, charge -3, SMILES NC(=O)C1=CC=C[N+]([C@@H]2O[C@H](COP(=O)([O-])OP(=O)([O-])OC[C@H]3O[C@@H](N4C=NC5=C4N=CN=C5N)[C@H](OP(=O)([O-])[O-])[C@@H]3O)[C@@H](O)[C@H]2O)=C1
- O-[S-3-oxo-(5Z,17Z-hexatriacontadienoylpantetheine)-4'-phosphoryl]-L-serine residue (MNXM11047; chebi:87878), C50H89N3O10PS*2, charge -1, SMILES [*]N[C@@H](COP(=O)([O-])OCC(C)(C)[C@@H](O)C(=O)NCCC(=O)NCCSC(=O)CC(=O)C/C=C\CCCCCCCCCC/C=C\CCCCCCCCCCCCCCCCCC)C([*])=O
- H(+) (MNXM1; mnx:PROTON), H, charge 1, SMILES [H+]
- NADPH (MNXM738702; chebi:57783), C21H26N7O17P3, charge -4, SMILES NC(=O)C1=CN([C@@H]2O[C@H](COP(=O)([O-])OP(=O)([O-])OC[C@H]3O[C@@H](N4C=NC5=C4N=CN=C5N)[C@H](OP(=O)([O-])[O-])[C@@H]3O)[C@@H](O)[C@H]2O)C=CC1
EC numbers: 1.1.1.100 (3-oxoacyl-[acyl-carrier-protein] reductase); 1.1.1.M9

The same reaction in each source database:
- MetaCyc RXN1G-408 (cis,cis-delta5,17-3-oxo-C36:2-[acyl-carrier protein] reductase): a cis,cis-delta5,17-3-hydroxyC36:2[acp] + NADP+ <= a cis,cis-delta5,17-3-oxo-C36:2-[acp] + NADPH + H+
- ModelSEED rxn26647 (cis,cis-delta5,17-3-oxo-C36:2-[acyl-carrier protein] reductase; RXN1G-408.c): NADPH + H+ + a cis,cis-delta5,17-3-oxo-C36:2-[acp] = NADP + a cis,cis-delta5,17-3-hydroxyC36:2[acp]
- ModelSEED rxn38623 (cis,cis-delta5,17-3-oxo-C36:2-[acyl-carrier protein] reductase; RXN1G-408.d): NADPH + H+ + a cis,cis-delta5,17-3-oxo-C36:2-[acp] = NADP + a cis,cis-delta5,17-3-hydroxyC36:2[acp]
- ModelSEED rxn38624 (cis,cis-delta5,17-3-oxo-C36:2-[acyl-carrier protein] reductase; RXN1G-408.m): NADPH + H+ + a cis,cis-delta5,17-3-oxo-C36:2-[acp] = NADP + a cis,cis-delta5,17-3-hydroxyC36:2[acp]
- ModelSEED rxn38625 (cis,cis-delta5,17-3-oxo-C36:2-[acyl-carrier protein] reductase; RXN1G-408.n): NADPH + H+ + a cis,cis-delta5,17-3-oxo-C36:2-[acp] = NADP + a cis,cis-delta5,17-3-hydroxyC36:2[acp]
